Pathway figure: The UPR could regulate protein entry to ER and protein exit from ER during stress
Paper: Effect of the unfolded protein response on ER protein export: a potential new mechanism to relieve ER stress. Alaa Shaheen. Cell Stress Chaperones. 2018 Sep;23(5):797-806. PMC6111102, F2

Caption: The UPR could regulate protein entry to ER and protein exit from ER during stress. Protein entry: the activation of PERK (protein kinase activity) phosphorylates eIF2α leading to the inhibition of new protein synthesis. Protein exit: the activation of IRE1 or PERK (lipid kinase activity) leads to the phosphorylation of ERK2 which in turn phosphorylates Sec16 resulting in the formation of more ER exit sites (phosphorylation pathway). The UPR also upregulates the export machinery (transcriptional pathway)
